Germacra-1(10),4,11(13)-trien-12-ol (cpd20924) in ModelSEED biochemistry

formula C15H24O, charge 0, mass 220.0; SMILES C=C(CO)[C@H]1C/C=C(\C)CC/C=C(\C)CC1; InChIKey NDZJCEAHBZKIDU-KGSGWQTPSA-N

Synonyms: 2-[(1R,3E,7E)-4,8-dimethylcyclodeca-3,7-dien-1-yl]prop-2-en-1-ol

KEGG C19676; MetaCyc CPD-9411; ChEBI 62090

Formed in:
- NADPH + O2 + H+ + (+)-Germacrene A => H2O + NADP + Germacra-1(10),4,11(13)-trien-12-ol (rxn16391, EC 1.14.13.123)
- O2 + (+)-Germacrene A + Reduced flavin <=> H2O + H+ + Flavin + Germacra-1(10),4,11(13)-trien-12-ol (rxn41665)
- O2 + (+)-Germacrene A + reduced [NADPH--hemoprotein reductase] <=> H2O + H+ + Germacra-1(10),4,11(13)-trien-12-ol + oxidized [NADPH--hemoprotein reductase] (rxn55025)
Consumed in:
- NADP + Germacra-1(10),4,11(13)-trien-12-ol <=> NADPH + H+ + Germacra-1(10),4,11(13)-trien-12-al (rxn16388, EC 1.1.1.314)
- H2O + 2 NADP + Germacra-1(10),4,11(13)-trien-12-ol <=> 2 NADPH + 3 H+ + Germacrene A acid (rxn16390, EC 1.1.1.314)
- O2 + Germacra-1(10),4,11(13)-trien-12-ol + Reduced flavin <=> 2 H2O + H+ + Flavin + Germacra-1(10),4,11(13)-trien-12-al (rxn46228)
- O2 + Germacra-1(10),4,11(13)-trien-12-ol + reduced [NADPH--hemoprotein reductase] <=> 2 H2O + H+ + Germacra-1(10),4,11(13)-trien-12-al + oxidized [NADPH--hemoprotein reductase] (rxn55026)